2,5,6,8-tetrahydroxy-2-methyl-2H,3H,4H-naphtho[2,3-b]pyran-4-one (cpd34971) in ModelSEED biochemistry

formula C14H12O6, charge 0, mass 276.245; SMILES CC1(O)CC(=O)c2c(cc3cc(O)cc(O)c3c2O)O1; InChIKey RTYDQIKVNMHQMZ-UHFFFAOYSA-N

Synonyms: 2,5,6,8-tetrahydroxy-2-methyl-2,3-dihydro-4H-naphtho[2,3-b]pyran-4-one; O-Demethylfonsecin; YWA1; demethylfonsecin; desmethylfonsecin; naphtopyrone YWA1

MetaCyc CPD-18255; ChEBI 133763

Formed in:
- H+ + CPD-18240 <=> H2O + ACP + 2,5,6,8-tetrahydroxy-2-methyl-2H,3H,4H-naphtho[2,3-b]pyran-4-one (rxn46983)
- Acetyl-CoA + 6 H+ + 6 Malonyl-CoA => H2O + 7 CoA + 6 CO2 + 2,5,6,8-tetrahydroxy-2-methyl-2H,3H,4H-naphtho[2,3-b]pyran-4-one (rxn55301)
Consumed in:
- 2,5,6,8-tetrahydroxy-2-methyl-2H,3H,4H-naphtho[2,3-b]pyran-4-one <=> H2O + H+ + Norrubrofusarin (rxn42344)